Category: Oogenesis
Organism: Homo sapiens
Source: UniProt keyword, keyword

Members (26):
DIAPH2, FIGLA, HORMAD1, IHO1, LSM14B, MARF1, METTL3, NANOS3, NOBOX, PABPC1L, PANX1, PAQR5, PAQR7, PAQR8, PIWIL2, RBM46, REC114, SOHLH2, STRA8, TAF4B, TRIP13, YTHDC2, YTHDF2, ZAR1, ZAR1L, ZGLP1